Regulon: MurR regulon
Organism: Staphylococcus carnosus subsp. carnosus TM300
Source: RegPrecise 3
Regulator type: Transcription factor
Regulation mode: repressor
Size: 4 genes in 1 operons
Method: comparative genomics reconstruction; positions are relative to the first gene's start codon
Biological process: N-acetylmuramate utilization
Effector: N-acetylmuramate-6-phosphate
Regulator family: RpiR
Regulator locus tag: Sca_2137
Regulog: MurR - Staphylococcaceae

Regulated operons:
- SA0184-murQ-murT-murR. Site: TATTGTAATAAAATTTCAATT at -114 (score 5.6). Genes: SA0184 (Sca_2140): Outer surface protein of unknown function, N-acetylmuramate-related; murQ (Sca_2139): N-acetylmuramic acid 6-phosphate etherase (EC 4.2.-.-); murT (Sca_2138): predicted N-acetylmuramate PTS system, IIBC components; murR (Sca_2137): predicted N-acetylmuramate-6-phosphate-responsive transcriptional regulator, RpiR family.
